Data on one enzyme class from the literature (BRENDA) (part 10 of 26)

Inhibitors (-) (continued):
- ethyl 2-phenyl 3-[4-(N-((2-trifluoromethyl)benzyl)benzamide)]-propanoate; Homo sapiens [Bloecher 2016]
- ethyl 2-propyl 3-[4-(N-((2-trifluoromethyl)benzyl)benzamide)]-propanoate; Homo sapiens [Bloecher 2016]
- ethyl 3-[4-(N-((2-trifluoromethyl)benzyl)benzamide)]-propanoate; Homo sapiens [Bloecher 2016]
- Fe2+ (10% inhibition at 1 mM); Rattus norvegicus [Draper 1999]
- Fe2+ (20% inhibition at 1 mM); Homo sapiens [Draper 1999]
- Fe2+ (5 mM, more than 90% inhibition); Priestia megaterium [Gong 2003]
- Fe2+ (inhibition of Mg2+-dependent acrtivity); Homo sapiens [Newman 2003]
- Fe3+ (15% inhibition at 1 mM); Homo sapiens [Draper 1999]
- Fe3+ (20% inhibition at 1 mM); Rattus norvegicus [Draper 1999]
- Fe3+ (5 mM, more than 90% inhibition); Priestia megaterium [Gong 2003]
- Fe3+ (inhibition of Mg2+-dependent acrtivity); Homo sapiens [Newman 2003]
- geraniol derivatives (weak); Aspergillus niger [Morisseau 1999]
- glycidyl 4-nitrobenzoate (IC50 for the S-enantiomer is 0.14 mM, and for the R-enantiomer 0.51 mM); Mus musculus [Dietze 1993b]
- H2O2; Aspergillus niger [Morisseau 1999]
- Hg2+; Homo sapiens, Mus musculus, Rattus norvegicus [Morisseau 2005]
- Hg2+ (70% inhibition at 1 mM); Solanum tuberosum [Draper 1999]
- Hg2+ (complete inhibition at 1 mM); Homo sapiens, Mus musculus, Rattus norvegicus [Draper 1999]
- Hg2+ (inhibition of phosphatase activity and epoxide hydrolase activity); Homo sapiens [Newman 2003]
- HgCl2; Aspergillus niger [Morisseau 1999]
- IK950; Homo sapiens [Kim 2014]
- iodoacetamide; Aspergillus niger [Morisseau 1999]
- Isopropanol (hydration of trans-stilbene oxide); Rattus norvegicus [Schladt 1988a]
- L-ascorbic acid 2-sulfate (IC50 is above 0.1 mM); Homo sapiens [Tran 2005]
- m-chloroperbenzoic acid; Glycine max, Aspergillus niger [Blee 1992, Morisseau 1999]
- methanol (hydration of trans-stilbene oxide); Rattus norvegicus [Schladt 1988a]
- methyl 2-([4-[(tricyclo[3.3.1.13,7]dec-2-ylcarbamoyl)amino]piperidin-1-yl]carbonyl)benzoate; Homo sapiens [Jones 2006]
- methyl 2-[(4-[[(tricyclo[3.3.1.13,7]dec-2-ylcarbamoyl)amino]methyl]piperidin-1-yl)carbonyl]benzoate; Homo sapiens [Jones 2006]
- methyl 2-hydroxy-4-[(tricyclo[3.3.1.13,7]dec-1-ylcarbamoyl)amino]benzoate; Canis lupus familiaris, Homo sapiens [Tsai 2010]
- methyl 3-([4-[(tricyclo[3.3.1.13,7]dec-2-ylcarbamoyl)amino]piperidin-1-yl]carbonyl)benzoate; Homo sapiens [Jones 2006]
- methyl 3-[(4-[[(tricyclo[3.3.1.13,7]dec-2-ylcarbamoyl)amino]methyl]piperidin-1-yl)carbonyl]benzoate; Homo sapiens [Jones 2006]
- methyl 3-[1-[(4-chlorophenyl)carbamoyl]-3-phenylpiperidin-3-yl]propanoate; Homo sapiens, Rattus norvegicus [Shen 2009b]
- methyl 3-chloro-4-[([[6-(3,3,3-trifluoropropoxy)pyridin-3-yl]carbonyl]amino)methyl]benzenesulfinate; Rattus norvegicus [Thalji 2013]
- methyl 4-((1,2,3,4-tetrahydronaphthalene-2-carboxamido)methyl)benzoic acid; Homo sapiens [Kim 2011]
- methyl 4-([4-[(tricyclo[3.3.1.13,7]dec-2-ylcarbamoyl)amino]piperidin-1-yl]carbonyl)benzoate; Homo sapiens [Jones 2006]
- methyl 4-([[(6-hydroxynaphthalen-2-yl)carbonyl]amino]methyl)benzoate; Homo sapiens [Kim 2011]
- methyl 4-([[(6-methoxynaphthalen-2-yl)carbonyl]amino]methyl)benzoate; Homo sapiens [Kim 2011]
- methyl 4-[(4-[[(tricyclo[3.3.1.13,7]dec-2-ylcarbamoyl)amino]methyl]piperidin-1-yl)carbonyl]benzoate; Homo sapiens [Jones 2006]
- methyl 4-[(6R,12aS)-2-[3-(1H-imidazol-1-yl)propyl]-1,4-dioxo-1,2,3,4,6,7,12,12a-octahydropyrazino[1',2':1,6]pyrido[3,4-b]indol-6-yl]benzoate; Homo sapiens [Gurung 2018]
- methyl 4-[([1-[(2,4-dimethylphenyl)sulfonyl]piperidin-4-yl]carbonyl)amino]benzoate; Homo sapiens [Pecic 2013]
- methyl 4-[([[1-butyl-2-(3,4,5-trimethoxyphenyl)-1H-benzimidazol-5-yl]carbonyl]amino)methyl]-3-methoxybenzenesulfinate; Rattus norvegicus [Thalji 2013]
- methyl 4-[[(tricyclo[3.3.1.13,7]dec-1-ylcarbonyl)amino]methyl]benzoate; Homo sapiens [Kim 2014]
- methyl 4-[[4-([[4-(trifluoromethoxy)phenyl]carbamoyl]amino)piperidin-1-yl]carbonyl]benzoate; Gallus gallus [Shihadih 2015]
- methyl 5-oxo-5-(4-[[(tricyclo[3.3.1.13,7]dec-2-ylcarbamoyl)amino]methyl]piperidin-1-yl)pentanoate; Homo sapiens [Jones 2006]
- methyl 5-oxo-5-[4-[(tricyclo[3.3.1.13,7]dec-2-ylcarbamoyl)amino]piperidin-1-yl]pentanoate; Homo sapiens [Jones 2006]
- methyl 6-[([1-[(2,4-dimethylphenyl)sulfonyl]piperidin-4-yl]carbonyl)amino]naphthalene-2-carboxylate; Homo sapiens [Pecic 2013]
- methyl methanethiosulfonate (89% inhibition at 1 mM at pH 7.4); Homo sapiens, Mus musculus [Dietze 1993a]
- methyl N-(cyclohexylcarbamoyl)glycinate; Homo sapiens [Gomez 2006]
- Mg2+ (20% inhibition at 1 mM); Homo sapiens [Draper 1999]
- Mg2+ (30% inhibition at 1 mM); Mus musculus [Draper 1999]
- Mg2+ (40% inhibition at 1 mM); Solanum tuberosum [Draper 1999]
- Mn2+ (20% inhibition at 1 mM); Mus musculus, Solanum tuberosum [Draper 1999]
- Mn2+ (30% inhibition at 1 mM); Homo sapiens [Draper 1999]
- Mn2+ (inhibition of Mg2+-dependent acrtivity); Homo sapiens [Newman 2003]
- moracin B (isolated from mulberry leaves, competitive); Homo sapiens [Li 2020]
- moracin J (isolated from mulberry leaves, mixed type inhibitor); Homo sapiens [Li 2020]
- moracin M (isolated from mulberry leaves, mixed type inhibitor); Homo sapiens [Li 2020]
- moracin M 3'-O-beta-glucopyranoside (isolated from mulberry leaves, mixed-type inhibitor); Homo sapiens [Li 2020]
- N'-(2-chlorophenyl)-1-[(2,4,6-trimethylphenyl)sulfonyl]piperidine-4-carbohydrazide (62% inhibition at 200 nM); Homo sapiens [Xie 2009]
- N'-(4-fluorophenyl)-1-[(2,4,6-trimethylphenyl)sulfonyl]piperidine-4-carbohydrazide (9% inhibition at 200 nM); Homo sapiens [Xie 2009]
- N'-[2-(3-chlorophenyl)ethyl]-1-[(2,4,6-trimethylphenyl)sulfonyl]piperidine-4-carbohydrazide (65% inhibition at 200 nM); Homo sapiens [Xie 2009]
- N'-phenyl-1-[(2,4,6-trimethylphenyl)sulfonyl]piperidine-4-carbohydrazide (16% inhibition at 200 nM); Homo sapiens [Xie 2009]
- N,5-dibenzyl-1,3,4-oxadiazol-2-amine; Homo sapiens [Shen 2009c]
- N,N'-(butane-1,4-diyl)bis[4-(adamantan-2-yl)piperazine-1-carboxamide]; Homo sapiens, Mus musculus, Rattus norvegicus [Burmistrov 2018]
- N,N'-1,2-phenylenebis[N'-(3-chloroadamantan-1-yl)urea]; Homo sapiens, Mus musculus, Rattus norvegicus [Burmistrov 2018]
- N,N'-1,2-phenylenebis[N'-[(adamantan-1-yl)methyl]urea]; Homo sapiens, Mus musculus, Rattus norvegicus [Burmistrov 2018]
- N,N'-1,4-phenylenebis[N'-[(adamantan-1-yl)methyl]urea]; Homo sapiens, Mus musculus, Rattus norvegicus [Burmistrov 2018]
- N,N'-[1,4-phenylenebis(methylene)]bis[N'-(3,5-dimethyladamantan-1-yl)urea]; Homo sapiens, Mus musculus, Rattus norvegicus [Burmistrov 2018]
- N,N'-bis(3,5,7-trimethyladamantan-1-yl)urea; Homo sapiens, Mus musculus, Rattus norvegicus [Burmistrov 2018, Butov 2017b]
- N,N'-bis(3,5-dimethyladamantan-1-yl)urea; Homo sapiens, Mus musculus, Rattus norvegicus [Burmistrov 2018, Butov 2017b]
- N,N'-bis(3-chloroadamantan-1-yl)urea; Homo sapiens, Mus musculus, Rattus norvegicus [Burmistrov 2018, Butov 2017b]
- N,N'-bis(3-ethyladamantan-1-yl)urea; Homo sapiens, Mus musculus, Rattus norvegicus [Burmistrov 2018, Butov 2017b]
- N,N'-bis(3-methyladamantan-1-yl)urea; Mus musculus, Rattus norvegicus, Homo sapiens [Burmistrov 2018, Butov 2017b]
- N,N'-bis-(3,4-dichlorophenyl)urea; Homo sapiens, Mus musculus [McElroy 2003]
- N,N'-bis[(adamantan-1-yl)methyl]urea; Homo sapiens, Mus musculus, Rattus norvegicus [Burmistrov 2018]
- N,N'-butane-1,4-diylbis[N'-(3,5-dimethyladamantan-1-yl)urea]; Homo sapiens, Mus musculus, Rattus norvegicus [Burmistrov 2018]
- N,N'-butane-1,4-diylbis[N'-(3-chloroadamantan-1-yl)urea]; Homo sapiens, Mus musculus, Rattus norvegicus [Burmistrov 2018]
- N,N'-butane-1,4-diylbis[N'-(3-ethyladamantan-1-yl)urea]; Homo sapiens, Mus musculus, Rattus norvegicus [Burmistrov 2018]
- N,N'-butane-1,4-diylbis[N'-[(3,5-dimethyladamantan-1-yl)methyl]urea]; Homo sapiens, Mus musculus, Rattus norvegicus [Burmistrov 2018]
- N,N'-butane-1,4-diylbis[N'-[(adamantan-1-yl)methyl]urea]; Homo sapiens, Mus musculus, Rattus norvegicus [Burmistrov 2018]
- N,N'-butane-1,4-diylbis[N'-[1-(adamantan-1-yl)-2-methylpropan-2-yl]urea]; Homo sapiens, Mus musculus, Rattus norvegicus [Burmistrov 2018]
- N,N'-butane-1,4-diylbis[N'-[2-(adamantan-1-yl)-2-phenylethyl]urea]; Homo sapiens, Mus musculus, Rattus norvegicus [Burmistrov 2018]
- N,N'-butane-1,4-diylbis[N'-[2-(adamantan-1-yl)ethyl]urea]; Homo sapiens, Mus musculus, Rattus norvegicus [Burmistrov 2018]
- N,N'-butane-1,4-diylbis[N'-[2-(adamantan-1-yl)pentyl]urea]; Homo sapiens, Mus musculus, Rattus norvegicus [Burmistrov 2018]
- N,N'-butane-1,4-diylbis[N'-[4-(adamantan-1-yl)phenyl]urea]; Homo sapiens, Mus musculus, Rattus norvegicus [Burmistrov 2018]
- N,N'-decane-1,10-diylbis[N'-(3-chloroadamantan-1-yl)urea]; Homo sapiens, Mus musculus, Rattus norvegicus [Burmistrov 2018]
- N,N'-diadamantyl urea; Homo sapiens [Gomez 2006]
- N,N'-dicyclohexyl urea (i.e. DCU); Homo sapiens [Xie 2010]
- N,N'-dicyclohexylcarbodiimide (0.01 mM, complete inhibition); Brassica napus [Bellevik 2002a]
- N,N'-dicyclohexylurea; Strongylocentrotus purpuratus, Homo sapiens [Harris 2008, Amano 2014]
- N,N'-dicyclohexylurea (0.01 mM, 30% inhibition); Brassica napus [Bellevik 2002a]
- N,N'-dicyclohexylurea (DCU); Homo sapiens [Amano 2015]
- N,N'-dicyclohexylurea (specific inhibitor, decreases the enzyme activity and blood pressure in spontaneously hypertensive rats, IC50 with different substrates, overview); Rattus norvegicus [Yu 2000]
- N,N'-ethane-1,2-diylbis[N'-(3-chloroadamantan-1-yl)urea]; Homo sapiens, Mus musculus, Rattus norvegicus [Burmistrov 2018]
- N,N'-ethane-1,2-diylbis[N'-[(adamantan-1-yl)methyl]urea]; Homo sapiens, Mus musculus, Rattus norvegicus [Burmistrov 2018]
- N,N'-heptane-1,7-diylbis[N'-(3-chloroadamantan-1-yl)urea]; Homo sapiens, Mus musculus, Rattus norvegicus [Burmistrov 2018]
- N,N'-heptane-1,7-diylbis[N'-[(adamantan-1-yl)methyl]urea]; Homo sapiens, Mus musculus, Rattus norvegicus [Burmistrov 2018]
- N,N'-hexane-1,6-diylbis(N'-[3-[(adamantan-1-yl)oxy]propyl]urea); Homo sapiens, Mus musculus, Rattus norvegicus [Burmistrov 2018]
- N,N'-hexane-1,6-diylbis[N'-(3-chloroadamantan-1-yl)urea]; Homo sapiens, Mus musculus, Rattus norvegicus [Burmistrov 2018]
- N,N'-hexane-1,6-diylbis[N'-(3-ethyladamantan-1-yl)urea]; Homo sapiens, Mus musculus, Rattus norvegicus [Burmistrov 2018]
- N,N'-hexane-1,6-diylbis[N'-[(3,5-dimethyladamantan-1-yl)methyl]urea]; Homo sapiens, Mus musculus, Rattus norvegicus [Burmistrov 2018]
- N,N'-hexane-1,6-diylbis[N'-[1-(adamantan-1-yl)ethyl]urea]; Homo sapiens, Mus musculus, Rattus norvegicus [Burmistrov 2018]
- N,N'-hexane-1,6-diylbis[N'-[2-(adamantan-1-yl)-2-methylpropyl]urea]; Homo sapiens, Mus musculus, Rattus norvegicus [Burmistrov 2018]
- N,N'-hexane-1,6-diylbis[N'-[2-(adamantan-1-yl)-2-phenylethyl]urea]; Homo sapiens, Mus musculus, Rattus norvegicus [Burmistrov 2018]
- N,N'-hexane-1,6-diylbis[N'-[2-(adamantan-1-yl)butyl]urea]; Homo sapiens, Mus musculus, Rattus norvegicus [Burmistrov 2018]
- N,N'-hexane-1,6-diylbis[N'-[2-(adamantan-1-yl)ethyl]urea]; Homo sapiens, Mus musculus, Rattus norvegicus [Burmistrov 2018]
- N,N'-hexane-1,6-diylbis[N'-[2-(adamantan-1-yl)pentyl]urea]; Homo sapiens, Mus musculus, Rattus norvegicus [Burmistrov 2018]
- N,N'-hexane-1,6-diylbis[N'-[4-(adamantan-1-yl)phenyl]urea]; Homo sapiens, Mus musculus, Rattus norvegicus [Burmistrov 2018]
- N,N'-octane-1,8-diylbis(N'-[3-[(adamantan-1-yl)oxy]propyl]urea); Homo sapiens, Mus musculus, Rattus norvegicus [Burmistrov 2018]
- N,N'-octane-1,8-diylbis[N'-(3,5-dimethyladamantan-1-yl)urea]; Homo sapiens, Mus musculus, Rattus norvegicus [Burmistrov 2018]
- N,N'-octane-1,8-diylbis[N'-(3-chloroadamantan-1-yl)urea]; Homo sapiens, Mus musculus, Rattus norvegicus [Burmistrov 2018]
- N,N'-octane-1,8-diylbis[N'-[(3,5-dimethyladamantan-1-yl)methyl]urea]; Homo sapiens, Mus musculus, Rattus norvegicus [Burmistrov 2018]
- N,N'-octane-1,8-diylbis[N'-[(adamantan-1-yl)methyl]urea]; Homo sapiens, Mus musculus, Rattus norvegicus [Burmistrov 2018]
- N,N'-octane-1,8-diylbis[N'-[2-(adamantan-1-yl)-2-methylpropyl]urea]; Homo sapiens, Mus musculus, Rattus norvegicus [Burmistrov 2018]
- N,N'-octane-1,8-diylbis[N'-[2-(adamantan-1-yl)-2-phenylethyl]urea]; Homo sapiens, Mus musculus, Rattus norvegicus [Burmistrov 2018]
- N,N'-octane-1,8-diylbis[N'-[2-(adamantan-1-yl)ethyl]urea]; Homo sapiens, Mus musculus, Rattus norvegicus [Burmistrov 2018]
- N,N'-octane-1,8-diylbis[N'-[2-(adamantan-1-yl)pentyl]urea]; Homo sapiens, Mus musculus, Rattus norvegicus [Burmistrov 2018]
- N,N'-octane-1,8-diylbis[N'-[4-(adamantan-1-yl)phenyl]urea]; Homo sapiens, Mus musculus, Rattus norvegicus [Burmistrov 2018]
- N,N'-pentane-1,5-diylbis[N'-(3-chloroadamantan-1-yl)urea]; Homo sapiens, Mus musculus, Rattus norvegicus [Burmistrov 2018]
- N,N'-pentane-1,5-diylbis[N'-(3-ethyladamantan-1-yl)urea]; Homo sapiens, Mus musculus, Rattus norvegicus [Burmistrov 2018]
- N,N'-pentane-1,5-diylbis[N'-[(adamantan-1-yl)methyl]urea]; Homo sapiens, Mus musculus, Rattus norvegicus [Burmistrov 2018]
- N,N'-propane-1,3-diylbis[N'-(3-chloroadamantan-1-yl)urea]; Homo sapiens, Mus musculus, Rattus norvegicus [Burmistrov 2018]
- N,N'-propane-1,3-diylbis[N'-(3-ethyladamantan-1-yl)urea]; Homo sapiens, Mus musculus, Rattus norvegicus [Burmistrov 2018]
- N,N'-propane-1,3-diylbis[N'-[(adamantan-1-yl)methyl]urea]; Homo sapiens, Mus musculus, Rattus norvegicus [Burmistrov 2018]
- N,N'-undecane-1,11-diylbis[N'-[(adamantan-1-yl)methyl]urea]; Homo sapiens, Mus musculus, Rattus norvegicus [Burmistrov 2018]
- N,N-dicyclohexylurea (i.e. N,N-dicyclohexylurea); Homo sapiens, Mus musculus, Gallus gallus [Jones 2005, Harris 2006]
- N,N-Dimethyl formamide (hydration of trans-stilbene oxide); Rattus norvegicus [Schladt 1988a]
- N-((1-acetylpiperidin-4-yl)methyl)-N'-(adamant-1-yl)urea; Homo sapiens [Xie 2009]
- N-((4-bromo-2-[(trifluoromethyl)oxy]phenyl)-methyl)-1-[4-methyl-6-(methylamino)-1,3,5-triazin-2-yl]-4-piperidinecarboxamide (GSK2188931B); Homo sapiens [Bloecher 2016]
- N-(1,2,3,4-tetrahydronaphthalen-1-yl)-1-[(2,4,6-trimethylphenyl)sulfonyl]piperidine-4-carboxamide (79% inhibition at 200 nM); Homo sapiens [Xie 2009]
- N-(1,2-benzoxazol-3-yl)-3-methyl-3-phenylpiperidine-1-carboxamide; Homo sapiens, Rattus norvegicus [Shen 2009b]
- N-(1,3-benzodioxol-5-yl)-1-[(2,4-dimethylphenyl)sulfonyl]piperidine-4-carboxamide; Homo sapiens [Pecic 2013]
- N-(1-(2,2,2-trifluoroethanoyl)piperidin-4-yl)-N'-(adamant-1-yl)urea; Homo sapiens [Morisseau 2008]
- N-(1-acetylpiperidin-4-yl)-2-(tricyclo[3.3.1.13,7]dec-1-yl)acetamide; Canis lupus familiaris, Homo sapiens [Tsai 2010]
- N-(1-acetylpiperidin-4-yl)-N'-(adamant-1-yl) urea; Homo sapiens [Jones 2006]
- N-(1-acetylpiperidin-4-yl)-N'-(adamant-1-yl)urea; Homo sapiens, Mus musculus, Rattus norvegicus [Liu 2009a]
- N-(1-acetylpiperidin-4-yl)-N'-adamantan-1-ylurea; Homo sapiens [Amano 2015]
- N-(1-tert-butoxyethenyl)-1,2,3,4-tetrahydroquinolin-3-amine; Homo sapiens [Amano 2015]
- N-(1-tert-butoxypiperidin-4-yl)-1-[(2,4,6-trimethylphenyl)sulfonyl]piperidine-4-carboxamide (88% inhibition at 200 nM); Homo sapiens [Xie 2009]
- N-(1-trifluoroacetylpiperidin-4-yl)-N'-(adamant-1-yl) urea; Homo sapiens [Jones 2006]
- N-(2,2-diphenyl-ethyl)-nicotinamide; Homo sapiens, Rattus norvegicus [Eldrup 2009]
- N-(2,3-dihydro-1H-inden-1-yl)-4-[3-(pyridin-2-yl)-1,2,4-oxadiazol-5-yl]piperidine-1-carboxamide; Homo sapiens [Shen 2009d]
- N-(2,3-dihydro-1H-inden-1-yl)-4-oxo-3,4-dihydro-1'H-spiro[chromene-2,4'-piperidine]-1'-carboxamide; Homo sapiens, Rattus norvegicus [Shen 2009a]
- N-(2,3-dihydro-1H-inden-2-yl)-1-[(2,4,6-trimethylphenyl)sulfonyl]piperidine-4-carboxamide (62% inhibition at 200 nM); Homo sapiens [Xie 2009]
- N-(2,4-dichloro-6-methylbenzyl)-1-[(2,4,6-trimethylphenyl)sulfonyl]piperidine-4-carboxamide (95% inhibition at 200 nM); Homo sapiens [Xie 2009]
- N-(2,4-dichlorobenzyl)-1-(2-ethoxyethyl)-6-oxo-1,6-dihydropyridine-3-carboxamide; Homo sapiens, Rattus norvegicus [Taylor 2009]
- N-(2,4-dichlorobenzyl)-1-([1-[(2,4,6-trimethylphenyl)sulfonyl]piperidin-4-yl]carbonyl)piperidine-4-carboxamide (31% inhibition at 200 nM); Homo sapiens [Xie 2009]
- N-(2,4-dichlorobenzyl)-1-(diphenylphosphanyl)piperidine-4-carboxamide (3% inhibition at 200 nM); Homo sapiens [Xie 2009]
- N-(2,4-dichlorobenzyl)-1-(methylsulfonyl)piperidine-4-carboxamide (45% inhibition at 200 nM); Homo sapiens [Xie 2009]
- N-(2,4-dichlorobenzyl)-1-(quinolin-5-ylsulfonyl)piperidine-4-carboxamide (34% inhibition at 200 nM); Homo sapiens [Xie 2009]
- N-(2,4-dichlorobenzyl)-1-(thiophen-2-ylcarbonyl)piperidine-4-carboxamide (16% inhibition at 200 nM); Homo sapiens [Xie 2009]
- N-(2,4-dichlorobenzyl)-1-[(1-methylethyl)sulfonyl]piperidine-4-carboxamide (13% inhibition at 200 nM); Homo sapiens [Xie 2009]
- N-(2,4-dichlorobenzyl)-1-[(2,4,6-tri-tert-butylphenyl)sulfonyl]piperidine-4-carboxamide (88% inhibition at 200 nM); Homo sapiens [Xie 2009]
- N-(2,4-dichlorobenzyl)-1-[(2,4,6-trimethylphenyl)carbonyl]piperidine-4-carboxamide (34% inhibition at 200 nM); Homo sapiens [Xie 2009]
- N-(2,4-dichlorobenzyl)-1-[(2,4,6-trimethylphenyl)sulfonyl]piperidine-4-carboxamide; Mus musculus, Rattus norvegicus [Marino 2009, Thalji 2013]
- N-(2,4-dichlorobenzyl)-1-[(2,4,6-trimethylphenyl)sulfonyl]piperidine-4-carboxamide (97% inhibition at 200 nM); Homo sapiens [Xie 2009]
- N-(2,4-dichlorobenzyl)-1-[(2,4-dimethylphenyl)sulfonyl]piperidine-4-carboxamide (97% inhibition at 200 nM); Homo sapiens [Xie 2009]
- N-(2,4-dichlorobenzyl)-1-[(2-fluorophenyl)sulfonyl]piperidine-4-carboxamide (66% inhibition at 200 nM); Homo sapiens [Xie 2009]
- N-(2,4-dichlorobenzyl)-1-[(2-nitrophenyl)carbonyl]piperidine-4-carboxamide (44% inhibition at 200 nM); Homo sapiens [Xie 2009]
- N-(2,4-dichlorobenzyl)-1-[(2-nitrophenyl)sulfonyl]piperidine-4-carboxamide (47% inhibition at 200 nM); Homo sapiens [Xie 2009]
- N-(2,4-dichlorobenzyl)-1-[(3-nitrophenyl)carbonyl]piperidine-4-carboxamide (18% inhibition at 200 nM); Homo sapiens [Xie 2009]
- N-(2,4-dichlorobenzyl)-1-[(3-nitrophenyl)sulfonyl]piperidine-4-carboxamide (21% inhibition at 200 nM); Homo sapiens [Xie 2009]
- N-(2,4-dichlorobenzyl)-1-[(4-fluoro-2-nitrophenyl)sulfonyl]piperidine-4-carboxamide (63% inhibition at 200 nM); Homo sapiens [Xie 2009]
- N-(2,4-dichlorobenzyl)-1-[(4-methoxy-2,3,6-trimethylphenyl)sulfonyl]piperidine-4-carboxamide (98% inhibition at 200 nM); Homo sapiens [Xie 2009]
- N-(2,4-dichlorobenzyl)-1-[(4-methyl-2-nitrophenyl)sulfonyl]piperidine-4-carboxamide (28% inhibition at 200 nM); Homo sapiens [Xie 2009]
- N-(2,4-dichlorobenzyl)-1-[(4-methylphenyl)sulfonyl]piperidine-4-carboxamide (15% inhibition at 200 nM); Homo sapiens [Xie 2009]
- N-(2,4-dichlorobenzyl)-1-[[2-(trifluoromethyl)phenyl]sulfonyl]piperidine-4-carboxamide (39% inhibition at 200 nM); Homo sapiens [Xie 2009]
- N-(2,4-dichlorobenzyl)-1-[[2-nitro-4-(trifluoromethyl)phenyl]sulfonyl]piperidine-4-carboxamide (37% inhibition at 200 nM); Homo sapiens [Xie 2009]
- N-(2,4-dichlorobenzyl)-1-[[3-([4-[(2,4-dichlorobenzyl)carbamoyl]piperidin-1-yl]carbonyl)phenyl]sulfonyl]piperidine-4-carboxamide (45% inhibition at 200 nM); Homo sapiens [Xie 2009]
- N-(2,4-dichlorobenzyl)-3-(hydroxymethyl)piperidine-1-carboxamide; Rattus norvegicus [Eldrup 2010]
- N-(2,4-dichlorobenzyl)-3-methyl-3-phenylpiperidine-1-carboxamide; Homo sapiens, Rattus norvegicus [Shen 2009b]
- N-(2,4-dichlorobenzyl)-4-(4-fluorophenoxy)piperidine-1-carboxamide; Rattus norvegicus, Mus musculus [Eldrup 2010, Marino 2009]
- N-(2,4-dichlorobenzyl)-4-(pyridin-2-yl)piperazine-1-carboxamide; Rattus norvegicus [Eldrup 2010]
- N-(2,4-dichlorobenzyl)-4-(pyridin-2-ylmethyl)piperidine-1-carboxamide; Rattus norvegicus [Eldrup 2010]
- N-(2,4-dichlorobenzyl)-4-(pyrimidin-2-yloxy)piperidine-1-carboxamide; Rattus norvegicus [Eldrup 2010]
- N-(2,4-dichlorobenzyl)-4-[(4-fluorophenyl)sulfonyl]piperidine-1-carboxamide; Rattus norvegicus [Eldrup 2010]
- N-(2,4-dichlorobenzyl)-4-[2-(methylsulfonyl)phenoxy]piperidine-1-carboxamide; Rattus norvegicus [Eldrup 2010]
- N-(2,4-dichlorobenzyl)-4-[3-(methylsulfonyl)phenoxy]piperidine-1-carboxamide; Rattus norvegicus [Eldrup 2010]
- N-(2,4-dichlorobenzyl)-4-[4-(methylcarbamoyl)phenoxy]piperidine-1-carboxamide; Rattus norvegicus [Eldrup 2010]
- N-(2,4-dichlorobenzyl)-4-[4-(methylsulfamoyl)phenoxy]piperidine-1-carboxamide; Rattus norvegicus [Eldrup 2010]
- N-(2,4-dichlorobenzyl)-4-[4-(methylsulfonyl)phenoxy]piperidine-1-carboxamide; Rattus norvegicus [Eldrup 2010]
- N-(2,4-dichlorobenzyl)-4-[4-(trifluoromethoxy)phenoxy]piperidine-1-carboxamide; Rattus norvegicus [Eldrup 2010]
- N-(2,4-dichlorobenzyl)-4-[4-(trifluoromethoxy)phenyl]piperidine-1-carboxamide; Rattus norvegicus [Eldrup 2010]
- N-(2,4-dichlorobenzyl)-4-[[(4-fluorophenyl)sulfonyl]amino]piperidine-1-carboxamide; Rattus norvegicus [Eldrup 2010]
- N-(2,4-dichlorobenzyl)-4-hydroxy-4-phenylpiperidine-1-carboxamide; Rattus norvegicus [Eldrup 2010]
- N-(2,4-dichlorobenzyl)-4-phenoxypiperidine-1-carboxamide; Rattus norvegicus [Eldrup 2010]
- N-(2,4-dichlorobenzyl)-6-(2,2,2-trifluoroethoxy)pyridine-3-carboxamide; Homo sapiens, Rattus norvegicus [Taylor 2009]
- N-(2,4-dichlorobenzyl)-6-[2-(pyrrolidin-1-yl)ethyl]pyridine-3-carboxamide; Homo sapiens, Rattus norvegicus [Taylor 2009]
- N-(2,4-dichlorobenzyl)-6-oxo-1,6-dihydropyridine-3-carboxamide; Homo sapiens, Rattus norvegicus [Taylor 2009]
- N-(2,4-difluorobenzyl)-1-[(2,4,6-trimethylphenyl)sulfonyl]piperidine-4-carboxamide (97% inhibition at 200 nM); Homo sapiens [Xie 2009]
- N-(2,5-dichlorobenzyl)-1-[(2,4,6-trimethylphenyl)sulfonyl]piperidine-4-carboxamide (98% inhibition at 200 nM); Homo sapiens [Xie 2009]
- N-(2-bromophenyl)-1-[(2,4-dimethylphenyl)sulfonyl]piperidine-4-carboxamide; Homo sapiens [Pecic 2013]
- N-(2-chloro-4-cyanobenzyl)-6-(3,3,3-trifluoropropoxy)pyridine-3-carboxamide; Homo sapiens, Rattus norvegicus [Taylor 2009]
- N-(2-chloro-4-fluorobenzyl)-1-[(2,4,6-trimethylphenyl)sulfonyl]piperidine-4-carboxamide (98% inhibition at 200 nM); Homo sapiens [Xie 2009]
- N-(2-chloro-6-fluorobenzyl)-1-[(2,4,6-trimethylphenyl)sulfonyl]piperidine-4-carboxamide (97% inhibition at 200 nM); Homo sapiens [Xie 2009]
- N-(2-chlorobenzyl)-1-[(2,4,6-trimethylphenyl)sulfonyl]piperidine-4-carboxamide (90% inhibition at 200 nM); Homo sapiens [Xie 2009]
- N-(2-chlorobenzyl)-6-(3,3,3-trifluoropropoxy)pyridine-3-carboxamide; Homo sapiens, Rattus norvegicus [Taylor 2009]
- N-(2-chlorophenyl)-1-[(2,4-dimethylphenyl)sulfonyl]piperidine-4-carboxamide; Homo sapiens [Pecic 2013]
- N-(2-cyanobenzyl)-1-[4-methyl-6-(methylamino)-1,3,5-triazin-2-yl]piperidine-4-carboxamide; Rattus norvegicus [Thalji 2013]
- N-(2-methoxybenzyl)-1-[4-methyl-6-(methylamino)-1,3,5-triazin-2-yl]piperidine-4-carboxamide; Rattus norvegicus [Thalji 2013]
- N-(2-methylbenzyl)-1-[4-methyl-6-(methylamino)-1,3,5-triazin-2-yl]piperidine-4-carboxamide; Rattus norvegicus [Thalji 2013]
- N-(2-methylcyclohexyl)-1-[(2,4,6-trimethylphenyl)sulfonyl]piperidine-4-carboxamide (77% inhibition at 200 nM); Homo sapiens [Xie 2009]
- N-(2-oxoadamantan-1-yl)-N'-1,3,5-triazatricyclo[3.3.1.13,7]decan-7-ylurea; Homo sapiens, Mus musculus, Rattus norvegicus [Burmistrov 2018]
- N-(2-phenylcyclopropyl)-3',4'-dihydro-1H-spiro[piperidine-4,2'-pyrano[3,2-b]pyridine]-1-carboxamide; Homo sapiens, Rattus norvegicus [Shen 2009a]
- N-(2-phenylcyclopropyl)-3,4-dihydro-1'H-spiro[chromene-2,4'-piperidine]-1'-carboxamide; Homo sapiens, Rattus norvegicus [Shen 2009a]
- N-(2-phenylcyclopropyl)-4-(1H-1,2,4-triazol-1-yl)piperidine-1-carboxamide; Homo sapiens [Shen 2009d]
- N-(2-phenylcyclopropyl)-4-(1H-pyrazol-1-yl)piperidine-1-carboxamide; Homo sapiens [Shen 2009d]
- N-(2-phenylcyclopropyl)-4-[3-(pyrazin-2-yl)-1,2,4-oxadiazol-5-yl]piperidine-1-carboxamide; Homo sapiens [Shen 2009d]
- N-(2-phenylcyclopropyl)-4-[3-(pyridin-2-yl)-1,2,4-oxadiazol-5-yl]piperidine-1-carboxamide; Homo sapiens [Shen 2009d]
- N-(2-phenylcyclopropyl)-4-[3-(pyridin-3-yl)-1,2,4-oxadiazol-5-yl]piperidine-1-carboxamide; Homo sapiens [Shen 2009d]
- N-(2-phenylcyclopropyl)-4-[3-(pyridin-4-yl)-1,2,4-oxadiazol-5-yl]piperidine-1-carboxamide; Homo sapiens [Shen 2009d]
- N-(2-phenylcyclopropyl)-4-[3-(pyrimidin-2-yl)-1,2,4-oxadiazol-5-yl]piperidine-1-carboxamide; Homo sapiens [Shen 2009d]
- N-(2-phenylcyclopropyl)-4-[3-(quinolin-2-yl)-1,2,4-oxadiazol-5-yl]piperidine-1-carboxamide; Homo sapiens [Shen 2009d]
- N-(2-phenylcyclopropyl)-4-[3-[2-(trifluoromethyl)phenyl]-1,2,4-oxadiazol-5-yl]piperidine-1-carboxamide; Homo sapiens [Shen 2009d]
- N-(2-phenylethyl)-1-[(2,4,6-trimethylphenyl)sulfonyl]piperidine-4-carboxamide (67% inhibition at 200 nM); Homo sapiens [Xie 2009]
- N-(3,3-diphenyl-propyl)-2-pyridine-3-ylacetamide; Homo sapiens, Rattus norvegicus [Eldrup 2009]
- N-(3,3-diphenyl-propyl)-isonicotinamide; Homo sapiens, Rattus norvegicus [Eldrup 2009]
- N-(3,3-diphenyl-propyl)-nicotinamide; Homo sapiens, Rattus norvegicus [Eldrup 2009]
- N-(3,3-diphenylpropyl)-1-(2-ethoxyethyl)-6-oxo-1,6-dihydropyridine-3-carboxamide; Homo sapiens, Rattus norvegicus [Taylor 2009]
- N-(3,3-diphenylpropyl)-1-[(2,4,6-trimethylphenyl)sulfonyl]piperidine-4-carboxamide (78% inhibition at 200 nM); Homo sapiens [Xie 2009]
- N-(3,3-diphenylpropyl)-6-(2,2,2-trifluoroethoxy)pyridine-3-carboxamide; Homo sapiens, Rattus norvegicus [Taylor 2009]
- N-(3,3-diphenylpropyl)-6-[2-(pyrrolidin-1-yl)ethyl]pyridine-3-carboxamide; Homo sapiens, Rattus norvegicus [Taylor 2009]
- N-(3,3-diphenylpropyl)-6-oxo-1,6-dihydropyridine-3-carboxamide; Homo sapiens, Rattus norvegicus, Mus musculus [Taylor 2009, Marino 2009]
- N-(3,4-dichlorobenzyl)-1-[(2,4,6-trimethylphenyl)sulfonyl]piperidine-4-carboxamide (97% inhibition at 200 nM); Homo sapiens [Xie 2009]
- N-(3,4-dichlorobenzyl)-3-(hydroxymethyl)piperidine-1-carboxamide; Rattus norvegicus [Eldrup 2010]
- N-(3,4-dichlorophenyl)-1-[(2,4-dimethylphenyl)sulfonyl]piperidine-4-carboxamide; Homo sapiens [Pecic 2013]
- N-(3,5,7-trimethyladamantan-1-yl)-4-([[(3,5,7-trimethyladamantan-1-yl)carbamoyl]amino]methyl)piperidine-1-carboxamide; Homo sapiens, Mus musculus, Rattus norvegicus [Burmistrov 2018]
- N-(3,5-dichlorophenyl)-1-[(2,4-dimethylphenyl)sulfonyl]piperidine-4-carboxamide; Homo sapiens [Pecic 2013]
- N-(3,5-dimethyladamantan-1-yl)-N'-(1-propanoylpiperidin-4-yl)urea; Homo sapiens, Mus musculus, Rattus norvegicus [Burmistrov 2018]
- N-(3,5-dimethyladamantan-1-yl)-N'-(3,5,7-trimethyladamantan-1-yl)urea; Homo sapiens, Mus musculus, Rattus norvegicus [Burmistrov 2018]
- N-(3,5-dimethyladamantan-1-yl)-N'-1,3,5-triazatricyclo[3.3.1.13,7]decan-7-ylurea; Homo sapiens, Mus musculus, Rattus norvegicus [Burmistrov 2018]
- N-(3,5-dimethyladamantan-1-yl)-N'-[(3-ethyladamantan-1-yl)methyl]urea; Homo sapiens, Mus musculus, Rattus norvegicus [Burmistrov 2018]
- N-(3,5-dimethyladamantan-1-yl)-N'-[4-([[(3,5-dimethyladamantan-1-yl)carbamoyl]amino]methyl)phenyl]urea; Homo sapiens, Mus musculus, Rattus norvegicus [Burmistrov 2018]
- N-(3-ethyladamantan-1-yl)-N'-(1-propanoylpiperidin-4-yl)urea; Homo sapiens, Mus musculus, Rattus norvegicus [Burmistrov 2018]
- N-(3-ethyladamantan-1-yl)-N'-1,3,5-triazatricyclo[3.3.1.13,7]decan-7-ylurea; Mus musculus, Rattus norvegicus [Burmistrov 2018]
- N-(3-hydroxytricyclo[3.3.1.13,7]dec-1-yl)-2-(tricyclo[3.3.1.13,7]dec-1-yl)acetamide; Canis lupus familiaris, Homo sapiens [Tsai 2010]

Enzyme: EC 3.3.2.10: soluble epoxide hydrolase.

References:
[Schladt 1988a] Schladt, L.; Hartman, R.; Woerner, W.; Thomas, H.; Oesch, F. Purification and characterization of rat-liver cytosolic epoxide hydrolase (1988), Eur. J. Biochem., 176, 31-37.
[Blee 1992] Blee, E.; Schuber, F. Occurence of fatty acid epoxide hydrolases in soybean (Glycine max) (1992), Biochem. J., 282, 711-714.
[Morisseau 1999] Morisseau, C.; Archelas, A.; Guitton, C.; Faucher, D.; Furstoss, R.; Baratti, J.C. Purification and characterization of a highly enantioselective epoxide hydrolase from Aspergillus niger (1999), Eur. J. Biochem., 263, 386-395.
[Bellevik 2002a] Bellevik, S.; Zhang, J.; Meijer, J. Brassica napus soluble epoxide hydrolase (BNSEH1) (2002), Eur. J. Biochem., 269, 5295-5302.
[Newman 2003] Newman, J.W.; Morisseau, C.; Harris, T.R.; Hammock, B.D. The soluble epoxide hydrolase encoded by EPXH2 is a bifunctional enzyme with novel lipid phosphate phosphatase activity (2003), Proc. Natl. Acad. Sci. USA, 100, 1558-1563.
[Jones 2005] Jones, P.D.; Wolf, N.M.; Morisseau, C.; Whetstone, P.; Hock, B.; Hammock, B.D. Fluorescent substrates for soluble epoxide hydrolase and application to inhibition studies (2005), Anal. Biochem., 343, 66-75.
[Morisseau 2005] Morisseau, C.; Hammock, B.D. Epoxide hydrolases: mechanisms, inhibitor designs, and biological roles (2005), Annu. Rev. Pharmacol. Toxicol., 45, 311-333.
[Tran 2005] Tran, K.L.; Aronov, P.A.; Tanaka, H.; Newman, J.W.; Hammock, B.D.; Morisseau, C. Lipid sulfates and sulfonates are allosteric competitive inhibitors of the N-terminal phosphatase activity of the mammalian soluble poxide hydrolase (2005), Biochemistry, 44, 12179-12187.
[Yu 2000] Yu, Z.; Xu, F.; Huse, L.M.; Morisseau, C.; Draper, A.J.; Newman, J.W.; Parker, C.; Graham, L.; Engler, M.M.; Hammock, B.D.; Zeldin, D.C.; Kroetz, D.L. Soluble epoxide hydrolase regulates hydrolysis of vasoactive epoxyeicosatrienoic acids (2000), Circ. Res., 87, 992-998.
[Dietze 1993a] Dietze, E.C.; Stephens, J.; Magdalou, J.; Bender, D.M.; Moyer, M.; Fowler, B.; Hammock, B.D. Inhibition of human and murine cytosolic epoxide hydrolase by group-selective reagents (1993), Comp. Biochem. Physiol. B, 104, 299-308.
[Dietze 1993b] Dietze, E.D.; Kuwano, E.; Hammock, B.D. The interaction of cytosolic epoxide hydrolase with chiral epoxides (1993), Int. J. Biochem., 25, 43-52.
[McElroy 2003] McElroy, N.R.; Jurs, P.C. QSAR and classification of murine and human soluble epoxide hydrolase inhibition by urea-like compounds (2003), J. Med. Chem., 46, 1066-1080.
[Harris 2006] Harris, T.R.; Morisseau, C.; Walzem, R.L.; Ma, S.J.; Hammock, B.D. The cloning and characterization of a soluble epoxide hydrolase in chicken (2006), Poult. Sci., 85, 278-287.
[Gomez 2006] Gomez, G.A.; Morisseau, C.; Hammock, B.D.; Christianson, D.W. Human soluble epoxide hydrolase: structural basis of inhibition by 4-(3-cyclohexylureido)-carboxylic acids (2006), Protein Sci., 15, 58-64.
[Draper 1999] Draper, A.J.; Hammock, B.D. Inhibition of soluble and microsomal epoxide hydrolase by zinc and other metals (1999), Toxicol. Sci., 52, 26-32.
[Gong 2003] Gong, P.F.; Xu, J.H.; Tang, Y.F.; Wu, H.Y. Improved catalytic performance of Bacillus megaterium epoxide hydrolase in a medium containing Tween-80 (2003), Biotechnol. Prog., 19, 652-654.
[Jones 2006] Jones, P.D.; Tsai, H.J.; Do, Z.N.; Morisseau, C.; Hammock, B.D. Synthesis and SAR of conformationally restricted inhibitors of soluble epoxide hydrolase (2006), Bioorg. Med. Chem. Lett., 16, 5212-5216.
[Xie 2009] Xie, Y.; Liu, Y.; Gong, G.; Smith, D.H.; Yan, F.; Rinderspacher, A.; Feng, Y.; Zhu, Z.; Li, X.; Deng, S.X.; Branden, L.; Vidovi?, D.; Chung, C.; Schuerer, S.; Morisseau, C.; Hammock, B.D.; Landry, D.W. Discovery of potent non-urea inhibitors of soluble epoxide hydrolase (2009), Bioorg. Med. Chem. Lett., 19, 2354-2359.
[Liu 2009a] Liu, J.Y.; Tsai, H.J.; Hwang, S.H.; Jones, P.D.; Morisseau, C.; Hammock, B.D. Pharmacokinetic optimization of four soluble epoxide hydrolase inhibitors for use in a murine model of inflammation (2009), Br. J. Pharmacol., 156, 284-296.
[Harris 2008] Harris, T.R.; Aronov, P.A.; Hammock, B.D. Soluble epoxide hydrolase homologs in Strongylocentrotus purpuratus suggest a gene duplication event and subsequent divergence (2008), DNA Cell Biol., 27, 467-477.
[Morisseau 2008] Morisseau, C.; Hammock, B.D. Gerry Brooks and epoxide hydrolases: four decades to a pharmaceutical (2008), Pest Manag. Sci., 64, 594-609.
[Shen 2009a] Shen, H.C.; Ding, F.X.; Wang, S.; Xu, S.; Chen, H.S.; Tong, X.; Tong, V.; Mitra, K.; Kumar, S.; Zhang, X.; Chen, Y.; Zhou, G.; Pai, L.Y.; Alonso-Galicia, M.; Chen, X.; Zhang, B.; Tata, J.R.; Berger, J.P.; Colletti, S.L. Discovery of spirocyclic secondary amine-derived tertiary ureas as highly potent, selective and bioavailable soluble epoxide hydrolase inhibitors (2009), Bioorg. Med. Chem. Lett., 19, 3398-3404.
[Shen 2009b] Shen, H.C.; Ding, F.X.; Deng, Q.; Xu, S.; Chen, H.S.; Tong, X.; Tong, V.; Zhang, X.; Chen, Y.; Zhou, G.; Pai, L.Y.; Alonso-Galicia, M.; Zhang, B.; Roy, S.; Tata, J.R.; Berger, J.P.; Colletti, S.L. Discovery of 3,3-disubstituted piperidine-derived trisubstituted ureas as highly potent soluble epoxide hydrolase inhibitors (2009), Bioorg. Med. Chem. Lett., 19, 5314-5320.
[Shen 2009c] Shen, H.C.; Ding, F.X.; Deng, Q.; Xu, S.; Tong, X.; Zhang, X.; Chen, Y.; Zhou, G.; Pai, L.Y.; Alonso-Galicia, M.; Roy, S.; Zhang, B.; Tata, J.R.; Berger, J.P.; Colletti, S.L. A strategy of employing aminoheterocycles as amide mimics to identify novel, potent and bioavailable soluble epoxide hydrolase inhibitors (2009), Bioorg. Med. Chem. Lett., 19, 5716-5721.
[Taylor 2009] Taylor, S.J.; Soleymanzadeh, F.; Eldrup, A.B.; Farrow, N.A.; Muegge, I.; Kukulka, A.; Kabcenell, A.K.; De Lombaert, S. Design and synthesis of substituted nicotinamides as inhibitors of soluble epoxide hydrolase (2009), Bioorg. Med. Chem. Lett., 19, 5864-5868.
[Eldrup 2010] Eldrup, A.B.; Soleymanzadeh, F.; Farrow, N.A.; Kukulka, A.; De Lombaert, S. Optimization of piperidyl-ureas as inhibitors of soluble epoxide hydrolase (2010), Bioorg. Med. Chem. Lett., 20, 571-575.
[Marino 2009] Marino, J.P. Soluble epoxide hydrolase, a target with multiple opportunities for cardiovascular drug discovery (2009), Curr. Top. Med. Chem., 9, 452-463.
[Tsai 2010] Tsai, H.J.; Hwang, S.H.; Morisseau, C.; Yang, J.; Jones, P.D.; Kasagami, T.; Kim, I.H.; Hammock, B.D. Pharmacokinetic screening of soluble epoxide hydrolase inhibitors in dogs (2010), Eur. J. Pharm. Sci., 40, 222-238.
[Shen 2009d] Shen, H.; Ding, F.; Wang, S.; Deng, Q.; Zhang, X.; Chen, Y.; Zhou, G.; Xu, S.; Chen, H.; Tong, X.; Tong, V.; Mitra, K.; Kumar, S.; Tsai, C.; Stevenson, A.; Pai, L.; Alonso-Galicia, M.; Chen, X.; Soisson, S.; Roy, S.; Zhang, B.; Tata, J.; Berger, J.; Colle Discovery of a highly potent, selective, and bioavailable soluble epoxide hydrolase inhibitor with excellent ex vivo target engagement (2009), J. Med. Chem., 52, 5009-5012.
[Eldrup 2009] Eldrup, A.B.; Soleymanzadeh, F.; Taylor, S.J.; Muegge, I.; Farrow, N.A.; Joseph, D.; McKellop, K.; Man, C.C.; Kukulka, A.; De Lombaert, S. Structure-based optimization of arylamides as inhibitors of soluble epoxide hydrolase (2009), J. Med. Chem., 52, 5880-5895.
[Xie 2010] Xie, W.; Tang, X.; Lu, Q.; Ames, R.S.; Ratcliffe, S.J.; Li, H. Development of a high throughput cell-based assay for soluble epoxide hydrolase using BacMam technology (2010), Mol. Biotechnol., 45, 207-217.
[Kim 2011] Kim, I.H.; Park, Y.K.; Hammock, B.D.; Nishi, K. Structure-activity relationships of cycloalkylamide derivatives as inhibitors of the soluble epoxide hydrolase (2011), J. Med. Chem., 54, 1752-1761.
[Thalji 2013] Thalji, R.K.; McAtee, J.J.; Belyanskaya, S.; Brandt, M.; Brown, G.D.; Costell, M.H.; Ding, Y.; Dodson, J.W.; Eisennagel, S.H.; Fries, R.E.; Gross, J.W.; Harpel, M.R.; Holt, D.A.; Israel, D.I.; Jolivette, L.J.; Krosky, D.; Li, H.; Lu, Q.; Mandichak, T.; Roethke, T.; Schnackenberg, C.G.; Schwartz, B.; Shewchuk, L.M. Discovery of 1-(1,3,5-triazin-2-yl)piperidine-4-carboxamides as inhibitors of soluble epoxide hydrolase (2013), Bioorg. Med. Chem. Lett., 23, 3584-3588.
[Pecic 2013] Pecic, S.; Pakhomova, S.; Newcomer, M.E.; Morisseau, C.; Hammock, B.D.; Zhu, Z.; Rinderspacher, A.; Deng, S.X. Synthesis and structure-activity relationship of piperidine-derived non-urea soluble epoxide hydrolase inhibitors (2013), Bioorg. Med. Chem. Lett., 23, 417-421.
[Shihadih 2015] Shihadih, D.S.; Harris, T.R.; Yang, J.; Merzlikin, O.; Lee, K.S.; Hammock, B.D.; Morisseau, C. Identification of potent inhibitors of the chicken soluble epoxide hydrolase (2015), Bioorg. Med. Chem. Lett., 25, 276-279.
[Kim 2014] Kim, I.H.; Lee, I.H.; Nishiwaki, H.; Hammock, B.D.; Nishi, K. Structure-activity relationships of substituted oxyoxalamides as inhibitors of the human soluble epoxide hydrolase (2014), Bioorg. Med. Chem., 22, 1163-1175.
[Amano 2014] Amano, Y.; Yamaguchi, T.; Tanabe, E. Structural insights into binding of inhibitors to soluble epoxide hydrolase gained by fragment screening and X-ray crystallography (2014), Bioorg. Med. Chem., 22, 2427-2434.
[Burmistrov 2018] Burmistrov, V.; Morisseau, C.; Harris, T.R.; Butov, G.; Hammock, B.D. Effects of adamantane alterations on soluble epoxide hydrolase inhibition potency, physical properties and metabolic stability (2018), Bioorg. Chem., 76, 510-527 .
[Amano 2015] Amano, Y.; Tanabe, E.; Yamaguchi, T. Identification of N-ethylmethylamine as a novel scaffold for inhibitors of soluble epoxide hydrolase by crystallographic fragment screening (2015), Bioorg. Med. Chem., 23, 2310-2317 .
[Gurung 2018] Gurung, A.B.; Mayengbam, B.; Bhattacharjee, A. Discovery of novel drug candidates for inhibition of soluble epoxide hydrolase of arachidonic acid cascade pathway implicated in atherosclerosis (2018), Comput. Biol. Chem., 74, 1-11 .
[Bloecher 2016] Bloecher, R.; Lamers, C.; Wittmann, S.K.; Merk, D.; Hartmann, M.; Weizel, L.; Diehl, O.; Brueggerhoff, A.; Boss, M.; Kaiser, A.; Schader, T.; Goebel, T.; Grundmann, M.; Angioni, C.; Heering, J.; Geisslinger, G.; Wurglics, M.; Kostenis, E.; Bruene, B.; Steinhilber, D.; Schubert-Zsilavecz, M.; Kahn, K.a.h.n.t. N-Benzylbenzamides a novel merged scaffold for orally available dual soluble epoxide hydrolase/peroxisome proliferator-activated receptor gamma modulators (2016), J. Med. Chem., 59, 61-81 .
[Butov 2017b] Butov, G.; Burmistrov, V.; D'yachenko, V. Synthesis and properties of symmetrical N,N-bis(R-adamantan-1-yl)ureas as target-oriented soluble epoxide hydrolase (sEH) inhibitors (2017), Russ. J. Org. Chem., 53, 977-980 .
[Li 2020] Li, H.X.; Heo, M.; Go, Y.; Kim, Y.S.; Kim, Y.H.; Yang, S.Y.; Li, W. Coumarin and moracin derivatives from mulberry leaves (Morus alba L.) with soluble epoxide hydrolase inhibitory activity (2020), Molecules, 25, 3967.